Regulon: RbkR regulon
Species: Halobacterium sp. NRC-1
Database: RegPrecise 3
Biological process: Riboflavin biosynthesis
Effector: Flavin mononucleotide
Regulator family: [Other]
Regulator locus tag: VNG2126C
Regulog: RbkR - Halobacteriales
Regulator type: Transcription factor
Size: 2 genes in 1 operons
Method: comparative genomics reconstruction; positions are relative to the first gene's start codon

Regulated operons:
- rbkR-ribB. Site: GCATTCCACTTTCGGTATCC at -22 (score 5.2). Genes: rbkR (VNG2126C): DNA-binding HTH domain in riboflavin kinase / CTP-dependent archaeal riboflavin kinase; ribB (VNG2125Gm): 3,4-dihydroxy-2-butanone 4-phosphate synthase.
